USA300HOU_2134 regulon
Staphylococcus aureus subsp. aureus USA300_TCH1516, Abasy Atlas

Targets (3):
- USA300HOU_2135, CDF family cation diffusion facilitator
- USA300HOU_2134, transcriptional regulator CzrA
- Sauraur_010100008965, transcriptional regulator CzrA
